Beclin-1 complex
Signalling relations curated in SPIKE. Organism: Homo sapiens.

Complex with members: PIK3C3, SH3GLB1, BECN1, AMBRA1, UVRAG, PIK3R4
Upstream: ULK1 activates (+) Beclin-1 complex by indirect, acting on BECN1 [Chan 2007, PMID 17595159] [Young 2006, PMID 16940348]
Downstream: Beclin-1 complex activates (+) LC3-PE by indirect, acting on MAP1LC3B [Pattingre 2008, PMID 17928127]